Regulation and execution of the autophagosomal-lysosomal degradation pathway
Induced pluripotent stem cell-based modeling of neurodegenerative diseases: a focus on autophagy. Johannes Jungverdorben, et al. J Mol Med (Berl). 2017;95(7):705-718. PMC5487699, Fig. 2

Regulation and execution of the autophagosomal-lysosomal degradation pathway. Two ubiquitin-like conjugation systems are involved in the regulation of autophagy. ATG12, a ubiquitin-like protein, is covalently bound to ATG5 by the E1 and E2 enzymes ATG7 and ATG10, respectively. In parallel, LC3 is cleaved by ATG4, primed by the E1 and E2 enzymes ATG7 and ATG3 to be covalently linked to the lipid phosphatidylethanolamine (PE) by the E3 ligase complex ATG12/5/16 to generate the processed, lipid-bound form of LC3, LC3-II. LC3-II and the ATG12/5/16 complex act together in the elongation and finally closure of the phagophore. LC3-II also acts as anchor on the inner membrane for adaptor proteins such as p62 that recognize ubiquitinated substrates, e.g., misfolded proteins or damaged organelles. On aged or dysfunctional mitochondria, PINK1 localizes to the outer membrane, where it is recognized and ubiquitinated by the E3 ubiquitin ligase parkin. Ubiquitinated PINK1 recruits autophagy receptors such as p62 and renders the mitochondria attractive for degradation by autophagy (“mitophagy”). After closure, the autophagosome with its cargo is primed for fusion with lysosomes, which is accompanied by removal and recycling of LC3-II by ATG4. The resulting autolysosome degrades the cargo and releases the components (amino acids, lipids) for metabolic and energy consuming processes. Substrates selected for lysosomal degradation by the signal sequence KFERQ can reach their destination also by binding to the chaperone HSC70 and LAMP2A-mediated direct import into the lysosomal lumen (chaperone-mediated autophagy; CMA). The kinase LRRK2 is involved in regulation of CMA and mitophagy, the latter via direct interaction with parkin. Ub: ubiquitin

Text mining of the figure suggests these Homo sapiens genes: ATG12, ATG7, ATG10, LRRK2, ATG5, PINK1, ATG3
